# 1D-myo-inositol 3-kinase
KEGG ortholog K19517
Symbol: MIK
EC: 2.7.1.64

## Reactions catalysed
- ATP + myo-Inositol <=> ADP + 1D-myo-Inositol 3-phosphate (R07279)

## Pathways
- Inositol phosphate metabolism (map00562)
- Metabolic pathways (map01100)
- Biosynthesis of secondary metabolites (map01110)

## Functional classification
- Enzymes > 2. Transferases > 2.7  Transferring phosphorus-containing groups > 2.7.1  Phosphotransferases with an alcohol group as acceptor > 2.7.1.64  inositol 3-kinase

## Genes in model organisms
- Arabidopsis thaliana (thale cress): Mik
- Oryza sativa japonica (Japanese rice): LPA

## Cross-references
- GO: 0019140

## References
- Shi J et al. The maize low-phytic acid 3 encodes a myo-inositol kinase that plays a role in phytic acid biosynthesis in developing seeds. Plant J 42:708-19 (2005) doi:10.1111/j.1365-313X.2005.02412.x
